An enzyme

Name of this enzyme: Transferred to 1.14.14.144
EC 1.14.13.108
Class: Oxidoreductases > Acting on paired donors, with incorporation or reduction of molecular oxygen > With NADH or NADPH as one donor, and incorporation of one atom of oxygen into the other donor

## Comment
  Transferred entry: abieta-7,13-diene hydroxylase. Now EC 1.14.14.144, abieta-7,13-diene hydroxylase

## History
  EC 1.14.13.108 created 2009, modified 2012, deleted 2018
